Automatic matches of the figure's words to Homo sapiens gene names (unchecked): FGFR2, PTDSS1, SELENOI

Caption: Potential targets and inhibitors for phosphatidylserine and phosphatidylethanolamine synthesis. (A) Potential inhibition points for the de novo pathway. The phosphatidylserine (PS) synthase from fungi (Cho1) and some bacteria (PssA) that convert cytidine diphosphate diacylglycerol (CDP-DAG) and serine (Ser) to PS would be good candidates for inhibitor development. In addition, the PS decarboxylase enzyme (PSD) that converts PS to phosphatidylethanolamine (PE), which could potentially impact parasite, fungal and select bacterial pathogens is a good point for intervention, and the compound MMV007285 has been reported to inhibit PSD activity in Plasmodium falciparum. (B) The ethanolamine kinase activity of the Plasmodium falciparum choline kinase (PfCK) in the Kennedy pathway can be inhibited by the compounds BR23 and BR25 and appears to be a good point for intervention. Red lines describe points where inhibitors have been discovered (MMV007285 and BR23 and BR25) or are lacking, but would be good points for intervention (??). Other abbreviations: Etn—ethanolamine; Etn-P—phosphoethanolamine, CDP-Etn—cytidyldiphosphate-ethanolamine.
Paper: PS, It’s Complicated: The Roles of Phosphatidylserine and Phosphatidylethanolamine in the Pathogenesis of Candida albicans and Other Microbial Pathogens. Chelsi D. Cassilly, et al. J Fungi (Basel). 2018 Mar;4(1):28. PMC5872331, Figure 4
Pathway figure: Potential targets and inhibitors for phosphatidylserine and phosphatidylethanolamine synthesis
